Organism: Homo sapiens
Source: LOCATE, location

Members (41):
1. ADCY3, ANXA2, ANXA6, ATP1A1, ATP1B3, ATP6V1B2, ATP6V1G2, CALU, CANX, CAPG, CCT4, CHKA, CLTC, CNP, CTSB, CTSD, DYNC1H1, ERP29, FASN, GANAB, GPNMB, MMP14, MYH11, PDCD6IP, PDIA4, PDIA6, PMEL, PPIB, PRDX1, RAB27A, RAB35, SEC22B, SERPINF1, SLC1A5, SLC3A2, SYNGR1, SYPL1, SYTL2, TYRP1, YWHAB, YWHAZ

Category: melanosome